hsa-miR-4689
Homo sapiens, miRTarBase

Content: experimentally tested microRNA to target interactions; genes are those of the organism named

Repressed targets with strong evidence (2):
- AKT1 (AKT serine/threonine kinase 1): Luciferase reporter assay, qRT-PCR; PMID 25756961
- KRAS (KRas proto-oncogene, GTPase): Luciferase reporter assay, Western blot; PMID 25756961

Weak evidence from HITS-CLIP, PMID 19536157 (3):
- ALDH1A3 (aldehyde dehydrogenase 1 family member A3)
- TNS1 (tensin 1)
- NPVF (neuropeptide VF precursor)

Weak evidence from HITS-CLIP, PMID 23313552 (4):
ALG14, FLOT2, SLCO3A1, USP9Y

Weak evidence from HITS-CLIP, PMID 23824327 (6):
- CLDN1 (claudin 1)
- CACNA1B (calcium voltage-gated channel subunit alpha1 B)
- NMNAT2 (nicotinamide nucleotide adenylyltransferase 2)
- ANKS6 (ankyrin repeat and sterile alpha motif domain containing 6)
- CHCHD5 (coiled-coil-helix-coiled-coil-helix domain containing 5)
- HMGCS1 (3-hydroxy-3-methylglutaryl-CoA synthase 1)

Weak evidence from HITS-CLIP, PMID 27418678 (4):
- ADAM12 (ADAM metallopeptidase domain 12)
- PLSCR1 (phospholipid scramblase 1)
- H4C3 (H4 clustered histone 3)
- TRMT10C (tRNA methyltransferase 10C, mitochondrial RNase P subunit)

Weak evidence from PAR-CLIP, PMID 20371350 (9):
METTL21A EIF1 ZNF85 CKAP2L IGFBP5 PIGP LMNB1 CELSR2 TMBIM4

Weak evidence from PAR-CLIP, PMID 21572407 (2):
KMT2D, RAD18

Weak evidence from PAR-CLIP, PMID 22012620 (3):
EDA2R IL17REL TRIM71

Weak evidence from PAR-CLIP, PMID 22100165 (23):
AIRIM APBB2 CAMK2N1 CLIC4 CSKMT CTIF ELP2 EMX1 FEM1C IHH KDM6A KLHL11 PDE3A PGRMC2 RASD2 RRP8 SH3TC2 SLCO4C1 SYNCRIP TCEANC TMEM50A VNN1 ZMAT3

Weak evidence from PAR-CLIP, PMID 22291592 (1):
SLC23A1

Weak evidence from PAR-CLIP, PMID 23446348 (1):
- ZNF117 (zinc finger protein 117)

Weak evidence from PAR-CLIP, PMID 23592263 (44):
- PEDS1-UBE2V1 (PEDS1-UBE2V1 readthrough)
- LNPEP (leucyl and cystinyl aminopeptidase)
- TOR1B (torsin family 1 member B)
- DDX3X (DEAD-box helicase 3 X-linked)
- BCL2L1 (BCL2 like 1)
- RUSF1 (RUS family member 1)
- HMGB3 (high mobility group box 3)
- TXLNA (taxilin alpha)
- IRAG1 (inositol 1,4,5-triphosphate receptor associated 1)
- TRIR (telomerase RNA component interacting RNase)
- RAD50 (RAD50 double strand break repair protein)
- MAPK1 (mitogen-activated protein kinase 1)
- ZNF426 (zinc finger protein 426)
- PEDS1 (plasmanylethanolamine desaturase 1)
- PEG10 (paternally expressed 10)
- HLA-DRA (major histocompatibility complex, class II, DR alpha)
- ACSF2 (acyl-CoA synthetase family member 2)
- XRCC3 (X-ray repair cross complementing 3)
- SLC38A4 (solute carrier family 38 member 4)
- STX6 (syntaxin 6)
- ZNF99 (zinc finger protein 99)
- LRRC20 (leucine rich repeat containing 20)
- TNPO2 (transportin 2)
- HOXC13 (homeobox C13)
- C1RL (complement C1r subcomponent like)
- HOXB5 (homeobox B5)
- TSC22D1 (TSC22 domain family member 1)
- WNT7B (Wnt family member 7B)
- ZNF507 (zinc finger protein 507)
- UNC119B (unc-119 lipid binding chaperone B)
- BSCL2 (BSCL2 lipid droplet biogenesis associated, seipin)
- LCE1A (late cornified envelope 1A)
- CDKN1A (cyclin dependent kinase inhibitor 1A)
- MLXIP (MLX interacting protein)
- SLC7A1 (solute carrier family 7 member 1)
- SPOPL (speckle type BTB/POZ protein like)
- ILRUN (inflammation and lipid regulator with UBA-like and NBR1-like domains)
- XPOT (exportin for tRNA)
- HAPSTR1 (HUWE1 associated protein modifying stress responses)
- WIPF2 (WAS/WASL interacting protein family member 2)
- OXR1 (oxidation resistance 1)
- TLE3 (TLE family member 3, transcriptional corepressor)
- UBE2V1 (ubiquitin conjugating enzyme E2 V1)
- EN2 (engrailed homeobox 2)

Weak evidence from PAR-CLIP, PMID 24398324 (4):
CDC50B, NCOA3, REXO1, ZCCHC3

Weak evidence from PAR-CLIP, PMID 26701625 (19):
NLGN2, RPL13A, LMNB2, NHERF1, S100A16, PDLIM5, ELF3, PPP1R9B, ESYT1, SEC16A, PLD3, SLC25A22, CCNB1IP1, PLK1, WDTC1, SF1, ZC3H4, QSOX1, ATXN1L

Weak evidence from PAR-CLIP, PMID 27292025 (2):
STC2, GAPVD1
